Organism: Synechococcus sp. (strain CC9311)

Sub-pathway: 1-deoxy-D-xylulose 5-phosphate from D-glyceraldehyde 3-phosphate and pyruvate
Step 1 of 1: 1-deoxy-D-xylulose-5-phosphate synthase, gene dxs (sync_1410), UniProt Q0IAA6, EC 2.2.1.7
  D-glyceraldehyde 3-phosphate + pyruvate + H(+) = 1-deoxy-D-xylulose 5-phosphate + CO2 [RHEA:12605]
  Cofactors: Mg(2+), thiamine diphosphate
  Evidence for the pathway: by sequence model

Pathway: 1-deoxy-D-xylulose 5-phosphate biosynthesis (metabolic intermediate biosynthesis) in Synechococcus sp. (strain CC9311).
